mir126b (ZFIN:ZDB-MIRNAG-091026-6)
Organism: Danio rerio
Type: Gene Ontology causal activity model

Annotated activities:
- mir126b acts causally upstream of or within vasculogenesis [PMID 21148433]
- mir126b acts causally upstream of or within hemopoiesis [PMID 21079614]
- mir126b acts causally upstream of or within lymph vessel development [PMID 29550364]
- mir126b acts causally upstream of or within regulation of vascular endothelial growth factor signaling pathway [PMID 29550364]
- mir126b acts causally upstream of or within miRNA-mediated post-transcriptional gene silencing [PMID 21148433]